Organism: Mus musculus
Source: TRRUST v2
Content: regulatory links found by sentence-based text mining and checked by hand

Activated targets (57):
- Cflar (CASP8 and FADD-like apoptosis regulator): PMID 19343319
- Hk (hook): PMID 18021261
- Csf1 (colony stimulating factor 1 (macrophage)): PMID 18566389
- Il23a (interleukin 23, alpha subunit p19): PMID 17982049, 18375954, 19624579
- Klrb1c (killer cell lectin-like receptor subfamily B member 1C): PMID 19003818
- Myc (Myc proto-oncogene, bHLH transcription factor): PMID 8289784, 12471115
- Il6 (interleukin 6): PMID 18996370, 22661093, 11564778, 16166627, 20351184
- Cd40 (CD40 antigen): PMID 11544320
- Cxcl15 (C-X-C motif chemokine ligand 15): PMID 22848596, 12218154, 19343203
- Met (met proto-oncogene, receptor tyrosine kinase): PMID 19530226
- Mmp14 (matrix metallopeptidase 14 (membrane-inserted)): PMID 21627988
- Pecam1 (platelet/endothelial cell adhesion molecule 1): PMID 10640752
- Ifng (interferon gamma): PMID 12842891
- Ptgs2 (prostaglandin-endoperoxide synthase 2): PMID 20108167, 21149600
- Gli1 (GLI-Kruppel family member GLI1): PMID 25252859
- Trgc1 (T cell receptor gamma, constant 1): PMID 8756615
- Il2 (interleukin 2): PMID 23578476, 15585831, 8577772
- Upp1 (uridine phosphorylase 1): PMID 20544543
- Dcst1 (DC-STAMP domain containing 1): PMID 20515776
- Serpine2 (serine (or cysteine) peptidase inhibitor, clade E, member 2): PMID 16697375
- Ccl12 (C-C motif chemokine ligand 12): PMID 17452470, 12218154, 16730843
- Tnfsf13b (tumor necrosis factor (ligand) superfamily, member 13b): PMID 17869641
- Selp (selectin, platelet): PMID 9545354
- Sod2 (superoxide dismutase 2, mitochondrial): PMID 11880364, 10760955
- Reg3b (regenerating islet-derived 3 beta): PMID 17525802
- Cdk9 (cyclin dependent kinase 9): PMID 19103749
- Fth1 (ferritin heavy polypeptide 1): PMID 19258503
- Bcl2 (B cell leukemia/lymphoma 2): PMID 21813505, 23578476
- Cxcl10 (C-X-C motif chemokine ligand 10): PMID 19929594
- Stk39 (serine/threonine kinase 39): PMID 18787102
- Cd80 (CD80 antigen): PMID 11359799, 11544320
- Hsd11b2 (hydroxysteroid 11-beta dehydrogenase 2): PMID 15659537
- Bcl2l1 (BCL2-like 1): PMID 10585435
- Mmp9 (matrix metallopeptidase 9): PMID 20515776, 21502320, 23161884, 24894401
- Fasl (Fas ligand): PMID 15215233
- Bcl2a1d (B cell leukemia/lymphoma 2 related protein A1d): PMID 11880364, 19343319
- Itch (itchy, E3 ubiquitin protein ligase): PMID 23782702
- Ripk2 (receptor (TNFRSF)-interacting serine-threonine kinase 2): PMID 19693652
- Wt1 (WT1 transcription factor): PMID 9572484, 11243407
- Dcst2 (DC-STAMP domain containing 2): PMID 20515776
- Fn1 (fibronectin 1): PMID 22223884
- Twist1 (twist basic helix-loop-helix transcription factor 1): PMID 22253230, 25368381
- Bmp2 (bone morphogenetic protein 2): PMID 16835229
- Slc1a2 (solute carrier family 1 (glial high affinity glutamate transporter), member 2): PMID 21697367
- Birc3 (baculoviral IAP repeat-containing 3): PMID 11880364, 19343319
- Epas1 (endothelial PAS domain protein 1): PMID 20495570
- Tnfaip3 (tumor necrosis factor, alpha-induced protein 3): PMID 11880364, 19343319
- Fas (Fas cell surface death receptor): PMID 19628709
- Il12b (interleukin 12b): PMID 7565674, 11058167, 15251981, 19624579
- Akt1 (Akt serine/threonine kinase 1): PMID 14580677
- Igk (immunoglobulin kappa chain complex): PMID 19710460
- Nfkb1 (nuclear factor of kappa light polypeptide gene enhancer in B cells 1, p105): PMID 1740105, 18772349, 15755876
- Cd86 (CD86 antigen): PMID 11544320
- Ccnd1 (cyclin D1): PMID 10409765, 10464245, 15755876, 23037503
- Ccl2 (C-C motif chemokine ligand 2): PMID 12682245, 16166627, 22189654
- Pglyrp1 (peptidoglycan recognition protein 1): PMID 18035491
- Tec (tec protein tyrosine kinase): PMID 19843184

Repressed targets (18):
- Atp12a (ATPase, H+/K+ transporting, nongastric, alpha polypeptide): PMID 12372765
- Cacna1c (calcium channel, voltage-dependent, L type, alpha 1C subunit): PMID 21373807
- Cdkn1b (cyclin dependent kinase inhibitor 1B): PMID 17546045
- Cdkn2a (cyclin dependent kinase inhibitor 2A): PMID 17546045
- Cdx2 (caudal type homeobox 2): PMID 12360479
- Cldn5 (claudin 5): PMID 22138107
- Col1a1 (collagen, type I, alpha 1): PMID 10541434
- Dmp1 (dentin matrix protein 1): PMID 17546045, 21062982
- Gabre (gamma-aminobutyric acid (GABA) A receptor, subunit epsilon): PMID 23474441
- Hgf (hepatocyte growth factor): PMID 24569592
- Ifnb1 (interferon beta 1, fibroblast): PMID 9446577
- Ltc4s (leukotriene C4 synthase): PMID 16980379
- Pdk4 (pyruvate dehydrogenase kinase, isoenzyme 4): PMID 21625432
- Ppara (peroxisome proliferator activated receptor alpha): PMID 20054868
- Pten (phosphatase and tensin homolog): PMID 14729949
- Trp63 (transformation related protein 63): PMID 24127607
- Trp73 (transformation related protein 73): PMID 16953234
- Xiap (X-linked inhibitor of apoptosis): PMID 18761050, 16157589

Targets reported both ways (3):
- Hes1 (hes family bHLH transcription factor 1): PMID 11884528, 20515776
- Nos2 (nitric oxide synthase 2, inducible): PMID 15033982, 17720813, 20108167, 7537042, 11460313, 12946432, 22949549, 24204674, 24360823, 25858541
- Tnf (tumor necrosis factor): PMID 10754326, 17570221, 22661093, 8622636, 20097764, 11739517, 15465827, 19285436, 26004152

Targets, direction not stated (43):
- Agt (angiotensinogen): PMID 19193728
- Apoe (apolipoprotein E): PMID 18467438
- Ccl20 (C-C motif chemokine ligand 20): PMID 22240809
- Ccl5 (C-C motif chemokine ligand 5): PMID 10926836, 18525004
- Cd38 (CD38 antigen): PMID 18384744
- Cxadr (coxsackie virus and adenovirus receptor): PMID 24478392
- Cxcl11 (chemokine (C-X-C motif) ligand 11): PMID 17202361
- Cxcr4 (C-X-C motif chemokine receptor 4): PMID 25034231
- Cyp11a1 (cytochrome P450, family 11, subfamily a, polypeptide 1): PMID 24570488
- Dnmt1 (DNA methyltransferase 1): PMID 23457487
- Duox2 (dual oxidase 2): PMID 23296709
- Ebi3 (Epstein-Barr virus induced gene 3): PMID 15728491
- Fos (Fos proto-oncogene, AP-1 transcription factor subunit): PMID 24386331
- Icam1 (intercellular adhesion molecule 1): PMID 19270718, 20823682
- Igf2bp2 (insulin-like growth factor 2 mRNA binding protein 2): PMID 17426251
- Il10 (interleukin 10): PMID 22070873
- Il4 (interleukin 4): PMID 25037220
- Il9 (interleukin 9): PMID 22427656
- Irf4 (interferon regulatory factor 4): PMID 16272311
- Kdm2a (lysine (K)-specific demethylase 2A): PMID 20080798
- Klf5 (Kruppel-like transcription factor 5): PMID 16102021
- Map3k8 (mitogen-activated protein kinase kinase kinase 8): PMID 24488495
- Mgmt (O-6-methylguanine-DNA methyltransferase): PMID 25460932
- Mmp3 (matrix metallopeptidase 3): PMID 20360864
- Ngb (neuroglobin): PMID 22239089
- Nrf1 (nuclear respiratory factor 1): PMID 20587593
- Pgf (placental growth factor): PMID 21264946
- Phex (phosphate regulating endopeptidase homolog, X-linked): PMID 20817730
- Ppm1d (protein phosphatase 1D magnesium-dependent, delta isoform): PMID 20007970
- Psme2 (proteasome (prosome, macropain) activator subunit 2 (PA28 beta)): PMID 15944286
- Ptafr (platelet-activating factor receptor): PMID 24612488
- Ptpn1 (protein tyrosine phosphatase, non-receptor type 1): PMID 18281274
- Rorc (RAR-related orphan receptor gamma): PMID 22006976
- Shh (sonic hedgehog signaling molecule): PMID 18772349
- Slc2a4 (solute carrier family 2 (facilitated glucose transporter), member 4): PMID 23462193
- Sox9 (SRY (sex determining region Y)-box 9): PMID 19254740
- Stim1 (stromal interaction molecule 1): PMID 25016017
- Tlr2 (toll-like receptor 2): PMID 11739511
- Tnfrsf4 (tumor necrosis factor receptor superfamily, member 4): PMID 17641042
- Trim63 (tripartite motif-containing 63): PMID 24064732
- Trp53 (transformation related protein 53): PMID 10348347, 15155458, 17898080
- Vcam1 (vascular cell adhesion molecule 1): PMID 20966071
- Yy1 (YY1 transcription factor): PMID 17438126

Transcription factor: Rela (Rela proto-oncogene, NFKB subunit)
